Schematic representation of xylose utilization by C
Draft genomes of Cronobacter sakazakii strains isolated from dried spices bring unique insights into the diversity of plant-associated strains. Hyein Jang, et al. Stand Genomic Sci. 2018;13:35. PMC6267090, F4

Schematic representation of xylose utilization by C. sakazakii strain MOD1_Jor22. The proposed model for xylose utilization involves activation of the xylose regulon by the binding of D-xylose with XylR. It is thought that D-xylose enters the cell either through diffusion or transport via XylE or XylFGH. In addition, xylanase A (XynA) is secreted to the extracellular milieu through an unknown type 2 secretion component where it can digest xylan to β-xyloside which is then brought into the cell via a xyloside transporter (XynT, a putative β-xyloside transporter) where XynB (β-xylosidase) converts it to D-xylose. Though unconfirmed, α- xyloside is thought to be transported into the cell where XylS (α-xylosidase) converts to D- xylose. D-xylose then is converted to D-xylulose by XylA (xylose isomerase) and then converted to D-xylulose-5P by XylB (xylulokinase). This physiological pathway is identical to that of E. coli. Similar to that of E. coli, Cronobacter also have anaerobic metabolic pathway where D- xylose is converted to xylitol by oxidoreductase and then converted to D-xyloulose using NAD(P)-dependent alcohol dehydrogenase. D-xylulose-5P is then shunted into pentose- phosphate pathway
